EC 2.6.1.46: diaminobutyrate--pyruvate transaminase

Other names: diaminobutyrate--pyruvate aminotransferase; L-diaminobutyric acid transaminase
Class: Transferases (EC 2.-.-.-) > Transferring nitrogenous groups (EC 2.6.-.-) > Transaminases (EC 2.6.1.-)
Reaction catalysed:
- L-2,4-diaminobutanoate + pyruvate = L-aspartate 4-semialdehyde + L-alanine
Rhea reactions: L-2,4-diaminobutanoate + pyruvate = L-aspartate 4-semialdehyde + L-alanine (RHEA:12380)
